1,2-diaminobenzene
Mus musculus, Comparative Toxicogenomics Database, MeSH C034193

Interactions in context:
- 1,2-diaminobenzene binds to and results in increased activity of AHR protein (PMID 11790108)
